Models of how IFNB and GA activate PI3KD/Akt and MEK/ERK pathways to induce sIL-1Ra production in monocytes
IFNβ and glatiramer acetate trigger different signaling pathways to regulate the IL-1 system in multiple sclerosis. Rakel Carpintero, et al. Commun Integr Biol. 2011 Jan-Feb;4(1):112-114. PMC3073290, F1

Models of how IFNβ and GA activate PI3Kδ/Akt and MEK/ERK pathways to induce sIL-1Ra production in monocytes. (A) IFNβ binds its specific receptor (IFNAR1-IFNAR2), which induces the activation of MEK2 and the translocation of MEK2 and PI3Kδ to the membrane. The activation of PI3Kδ/Akt pathway leads to sIL-1Ra production in monocytes; Grey kinases and proteins are activated but not implicated in sIL-1Ra production. The type 1IFN canonical STAT1 pathway also is dispensable to sIL-1Ra production. (B) GA is recognized by a receptor (cell surface) or a sensor (inside the cell) that transduces signal via activation of both PI3Kδ/Akt and MEK1/2/ERK1/2 pathways. The two pathways then converge to phosphorylate/inactivate GSK3, resulting in the induction of sIL-1Ra production. This scheme is adapted from reference .

Automatic matches of the figure's words to Homo sapiens gene names (unchecked): IFNAR1, IFNAR2, STAT1
